Organism: Gallus gallus
Source: PhosphoSitePlus kinase-substrate dataset
Notation: residue and position, then seven residues on each side, with modifiable residues in lower case

Substrates (5):
- ARHGAP26 (Rho GTPase activating protein 26): S686 PMFSAPSsPMPTSST (in vivo and in vitro, human kinase)
- BRAF (B-Raf proto-oncogene, serine/threonine kinase): T793 YACAsPKtPIQAGGY (in vivo and in vitro, human kinase)
- DNMT3A (DNA methyltransferase 3 alpha): S220 QQPTDPAsPNVATTP (in vivo, human kinase)
- IRX2 (iroquois homeobox 2): S65 AAATGFTsPLQYSTD (in vitro); S46 SSSGSAFsPYPGSAA (in vitro)
- MYLK (myosin light chain kinase): S1768 AsGssPTsPINADKV (in vitro, human kinase)

Kinase: MAPK1 (mitogen-activated protein kinase 3)
